Reaction: 2-hydroxy-17beta-estradiol [side 1] = 2-hydroxy-17beta-estradiol [side 2]
Mass and charge balanced. Transport between compartments.
Compounds:
- 2-hydroxy-17beta-estradiol (MNXM733546; chebi:28744), C18H24O3, charge 0, SMILES C[C@]12CC[C@@H]3C4=C(C=C(O)C(O)=C4)CC[C@H]3[C@@H]1CC[C@@H]2O

The same reaction in each source database:
- BiGG: 2-Hydroxyestradiol-17beta [model boundary] = 2-Hydroxyestradiol-17beta [extracellular]

Names: Exchange of 2-Hydroxyestradiol-17Beta

Source identifiers: BiGG EX_C05301_e
MetaNetX MNXR156425
